Regulated entity: ATG3
Type: protein
Organism: Homo sapiens
Identifier: Q9NT62
Protein name: Ubiquitin-like-conjugating enzyme ATG3

Curated causal relations that act on it:
1. MAP1LC3A (Microtubule-associated protein 1 light chain 3 alpha) up-regulates ATG3 by binding.
  Evidence (PMID 22170151; Homo sapiens): Lc3-i is activated by the same atg7 involved in atg12 conjugation, transferred to atg3, a second e2-like enzyme, and finally conjugated to pe.
2. MAP1LC3B (Microtubule-associated protein 1 light chain 3 beta) up-regulates ATG3 by binding.
  Evidence (PMID 22170151; Homo sapiens): Lc3-i is activated by the same atg7 involved in atg12 conjugation, transferred to atg3, a second e2-like enzyme, and finally conjugated to pe.
3. MAP1LC3C (Microtubule-associated protein 1 light chain 3 gamma) up-regulates the activity of ATG3 by binding.
  Evidence (PMID 22170151; Mus musculus, MEF cell): Lc3-i is activated by the same atg7 involved in atg12 conjugation, transferred to atg3, a second e2-like enzyme, and finally conjugated to pe